microRNA: hsa-miR-4518
Species: Homo sapiens
Database: DIANA-TarBase

Experimentally supported targets (29):
UBE2A, VASH2, STX6, THEMIS2, EIF3A, RAD23A, EAF1, ITSN2, CDC42SE2, GBA2, COMMD8, CUL5, TRIOBP, TENT4A, PTCD3, AMMECR1, S1PR1, GCC2, LYRM2, TET3, HSPA8, DDIT4, MARCHF7, TGOLN2, ENTPD1,
TSC22D2, SRPK2, BCL3, AFF4
